Organism: Mus musculus
Source: CORUM
Purification: coimmunoprecipitation
Reference: PMID 14504269

Subunits (2):
- Abcg5 (ATP binding cassette subfamily G member 5): ATP-binding cassette sub-family G member 5
- Abcg4 (ATP binding cassette subfamily G member 4): ATP-binding cassette transporter ABCG4 

Complex: Abcg5-Abcg4 complex
Any complex formed between G5 and G1, G2, or G4 was retained in the ER.
Functions: endoplasmic reticulum
